Equation: L-isoleucine + 2 reduced [NADPH--hemoprotein reductase] + 2 O2 = (1E,2S)-2-methylbutanal oxime + 2 oxidized [NADPH--hemoprotein reductase] + CO2 + 3 H2O + 2 H(+)
Left side:
- L-isoleucine [L-isoleucine zwitterion]: CHEBI:58045; formula C6H13NO2, charge 0; SMILES CC[C@H](C)[C@H]([NH3+])C(=O)[O-]
- 2 x reduced [NADPH--hemoprotein reductase]: GENERIC:11964; reactive part FMNH2 (CHEBI:57618)
- 2 x O2 [dioxygen]: CHEBI:15379; formula O2, charge 0; SMILES O=O
Right side:
- (1E,2S)-2-methylbutanal oxime: CHEBI:134628; formula C5H11NO, charge 0; SMILES CC[C@H](C)/C=N/O
- CO2 [carbon dioxide]: CHEBI:16526; formula CO2, charge 0; SMILES O=C=O
- 2 x oxidized [NADPH--hemoprotein reductase]: GENERIC:11965; reactive part FMN (CHEBI:58210)
- 2 x H(+) [hydron]: CHEBI:15378; formula H, charge 1; SMILES [H+]
- 3 x H2O [water]: CHEBI:15377; formula H2O, charge 0; SMILES O
Reaction SMILES (left to right): CC[C@H](C)[C@H]([NH3+])C(=O)[O-].CC1=C(C)C=C2C(=C1)NC1=C(NC(=O)NC1=O)N2C[C@H](O)[C@H](O)[C@H](O)COP(=O)([O-])[O-].CC1=C(C)C=C2C(=C1)NC1=C(NC(=O)NC1=O)N2C[C@H](O)[C@H](O)[C@H](O)COP(=O)([O-])[O-].O=O.O=O>>[H]/C(=N\O)[C@@H](C)CC.CC1=C(C)C=C2C(=C1)/N=C1/C(=O)[N-]C(=O)N=C1N2C[C@H](O)[C@H](O)[C@H](O)COP(=O)([O-])[O-].CC1=C(C)C=C2C(=C1)/N=C1/C(=O)[N-]C(=O)N=C1N2C[C@H](O)[C@H](O)[C@H](O)COP(=O)([O-])[O-].O=C=O.[H]O[H].[H]O[H].[H]O[H].[H+].[H+]
Status: approved, chemically balanced.

Enzymes curated in Swiss-Prot (4 proteins, 2 organisms):
- Lotus japonicus (Lotus corniculatus var. japonicus): CYP79D4 (Q6J540; experimental; PMID:15122013); CYP79D3 (Q6J541; experimental; PMID:15122013)
- Manihot esculenta (Cassava) (Jatropha manihot): CYP79D2 (Q9M7B7; experimental; PMID:10636899); CYP79D1 (Q9M7B8; experimental; PMID:10636899)

Literature: PMID:10636899, PMID:15122013

Enzyme classification: EC 1.14.14.39, isoleucine N-monooxygenase
Gene Ontology function: GO:0102001 isoleucine N-monooxygenase (oxime forming) activity
Cross-references: MetaCyc 1.14.13.117-RXN; KEGG R09403
Comment: Multi-step reaction: RHEA:30479 + RHEA:30483 + RHEA:30487
Rhea entry RHEA:28602.
